Fructose metabolism in Haloferax volcanii (strain ATCC 29605 / DSM 3757 / JCM 8879 / NBRC 14742 / NCIMB 2012 / VKM B-1768 / DS2) (Halobacterium volcanii)

Class: Carbohydrate metabolism

Member: Ketohexokinase, gene khk (HVO_1812), UniProt D4GSD6, EC 2.7.1.3
  beta-D-fructose + ATP = beta-D-fructose 1-phosphate + ADP + H(+) [RHEA:18145] PMID:38587824
  Regulation: Activated in the presence of 0.5 M KCl. 85% activity at 3.5 M KCl. 60% activity without KCl.
  Function: Catalyzes the ATP-dependent phosphorylation of the ketose sugar fructose to fructose-1-phosphate. Does not produce fructose-6-phosphate. The sugars D-glucose, D-galactose, L-rhamnose, D-xylose, L-arabinose and D-ribose are not substrates of this enzyme.
  Evidence for the pathway: experimental (PMID:38587824)
